MNXR205076: reaction in the MetaNetX namespace

Reaction: H(+) (MNXM1) [side 1] + ADP (MNXM40333) [side 1] + 10,13,16-Docosatrienoic acid (MNXM816376) [side 2] + phosphate (MNXM9) [side 1] = ATP (MNXM3) [side 1] + 10,13,16-Docosatrienoic acid (MNXM816376) [side 1] + H2O (WATER) [side 1]
Mass and charge balanced. Transport between compartments.

The same reaction in each source database:
- VMH HMR_0439: Water [cytosol] + ATP [cytosol] + 10Z,13Z,16Z-Docosatriynoic Acid [cytosol] => h [cytosol] + ADP [cytosol] + hydrogenphosphate [cytosol] + 10Z,13Z,16Z-Docosatriynoic Acid [extracellular]
